A compound

## Properties
  Formula: C9H10O5
  Exact mass: 198.0528
  Mol weight: 198.17

## Reactions
  3-[(1E,4R)-4-Hydroxycyclohex-2-en-1-ylidene]-2-oxopropanoate <=> this compound (R11066)
  this compound + NADH + H+ <=> 3-[(1R,2S,5R,6S)-5-Hydroxy-7-oxabicyclo[4.1.0]heptan-2-yl]-2-oxopropanoate + NAD+ (R11067)

## Pathways
  Biosynthesis of various antibiotics (map00998)
  Metabolic pathways (map01100)
  Biosynthesis of secondary metabolites (map01110)

## Modules
  Bacilysin biosynthesis, prephenate => bacilysin (M00787)

This compound is (3E)-3-[(1R,5R,6S)-5-Hydroxy-7-oxabicyclo[4.1.0]heptan-2-ylidene]-2-oxopropanoate.
KEGG compound C21086
Also called: Epoxy-3E-H2HPP

## Cross-references
  PubChem: 310920467
